Pathway figure: Proposed model for NHR-14-PQM-1 signaling pathway in intestinal regulation of innate immunity and iron metabolism in C
Paper: NHR-14 loss of function couples intestinal iron uptake with innate immunity in C. elegans through PQM-1 signaling. Malini Rajan, et al. eLife. 2019;8:e44674. PMC6777940, F9
Candidate Caenorhabditis elegans genes, from OCR of the figure and alias matching: smf-3, ftn-1, pqm-1, nhr-14

Caption: Under basal conditions, NHR-14 represses smf-3, specific DAF-16/FoxO-Class II genes and innate immune response genes to promote growth and development. Upon exposure to P. aeruginosa, NHR-14 function/activity is reduced, leading to PQM-1 nuclear localization and transcriptional activation of smf-3 and DAF-16/FoxO-Class II through the GATA-like DAE. SMF-3 mediates Fe(II) uptake after the reduction of Fe(III) by an unknown membrane associated ferrireductase (yellow oval). Increased cellular iron activates ftn-1 transcription through a HIF-1-dependent mechanism (; ), leading to the sequestration of iron within FTN-1. We suggest that increased iron uptake by SMF-3 and sequestration by FTN-1 may provide a strategy to limit P. aeruginosa acquisition of intestinal luminal iron and serves as a component of the host innate immune response. How NHR-14 senses pathogen stress and the identity of NHR-14 downstream effectors remain to be determined.
